Source: MetaCyc pathway diagram

Processes:
1. NAD+ + (R,S)-2,3-butanediol <=> H+ + NADH + (S)-acetoin
   catalysed by: YAL060W

Pathway name: meso-butanediol biosynthesis II

Identifier: PWY-6392
